Malonyl-CoA biosynthesis in Lacticaseibacillus casei (strain BL23) (Lactobacillus casei)

Class: Lipid metabolism

Sub-pathway: malonyl-CoA from acetyl-CoA
Step 1 of 1: Acetyl-coenzyme A carboxylase carboxyl transferase subunit beta, gene accD (LCABL_22910), UniProt B3W9I9, EC 2.1.3.15
  N(6)-carboxybiotinyl-L-lysyl-[protein] + acetyl-CoA = N(6)-biotinyl-L-lysyl-[protein] + malonyl-CoA [RHEA:54728]
  Cofactors: Zn(2+)
  Location: Cytoplasm
  Evidence for the pathway: by sequence model
